Ingenuity Pathway Analysis (IPA) of five genes (CXCL10, FOS, UBE2N, IL1A, and TLR4) that are commonly regulated by both regorafenib and lenvatinib showed a close association with cell proliferation signaling pathways (red color)
Different Mechanisms of Action of Regorafenib and Lenvatinib on Toll-Like Receptor-Signaling Pathways in Human Hepatoma Cell Lines. Reina Sasaki, et al. Int J Mol Sci. 2020 May;21(9):3349. PMC7246870, F5

Possible Homo sapiens genes, matched automatically to the figure's text: UBE2N, IL1A, FOS, TLR4
